One subsystem of iETEC_1333, a genome-scale metabolic model of Escherichia coli ETEC H10407: 15 reactions and 14 genes.

1. Octadecenoate transport via proton symport
   H+ [periplasm] + Octadecenoate (n-C18:1) [periplasm] -> H+ [cytosol] + Octadecenoate (n-C18:1) [cytosol]
   Genes: ETEC_2481

2. Glycine betaine transport via proton symport (periplasm)
   Glycine betaine [periplasm] + H+ [periplasm] <-> Glycine betaine [cytosol] + H+ [cytosol]
   Genes: ETEC_4419

3. Hexadecanoate transport via proton symport
   H+ [periplasm] + Hexadecanoate (n-C16:0) [periplasm] -> H+ [cytosol] + Hexadecanoate (n-C16:0) [cytosol]
   Genes: ETEC_2479

4. Tricarballylate transport into periplasm
   Tricarballylate [extracellular space] -> Tricarballylate [periplasm]

5. L-leucine transport in via sodium symport
   L-Leucine [periplasm] + Sodium [periplasm] <-> L-Leucine [cytosol] + Sodium [cytosol]
   Genes: ETEC_0454

6. 1-deoxy-d-xyluose transport
   1-deoxy-D-xylulose [extracellular space] <-> 1-deoxy-D-xylulose [periplasm]
   Genes: ETEC_0264 or ETEC_1451 or ETEC_2349

7. Chitobiose transport via PTS
   Chitobiose [periplasm] + Phosphoenolpyruvate [cytosol] -> Chitobiose-6-phosphate [cytosol] + Pyruvate [cytosol]
   Genes: ETEC_1768 and ETEC_1770 and ETEC_1769 and ETEC_2528 and ETEC_2529 Closed in the default model.

8. Nicotinamide riboside transport
   N Ribosylnicotinamide [periplasm] -> N Ribosylnicotinamide [cytosol]
   Genes: ETEC_0755

9. Octadecanoate transport via proton symport
   H+ [periplasm] + Octadecanoate (n-C18:0) [periplasm] -> H+ [cytosol] + Octadecanoate (n-C18:0) [cytosol]
   Genes: ETEC_2481

10. L-gulonate transport
   L-gulonate [extracellular space] <-> L-gulonate [periplasm]
   Genes: ETEC_0264 or ETEC_1451 or ETEC_2349

11. Tetradecanoate transport via proton symport
   H+ [periplasm] + Tetradecanoate (n-C14:0) [periplasm] -> H+ [cytosol] + Tetradecanoate (n-C14:0) [cytosol]
   Genes: ETEC_2482

12. Dodecanoate transport via proton symport
   Dodecanoate (n-C12:0) [periplasm] + H+ [periplasm] -> Dodecanoate (n-C12:0) [cytosol] + H+ [cytosol]
   Genes: ETEC_2482

13. Myo-inositol transport
   H+ [periplasm] + Myo-Inositol [periplasm] -> H+ [cytosol] + Myo-Inositol [cytosol]

14. Inositol transport in via proton symport
   H+ [extracellular space] + Myo-Inositol [extracellular space] <-> H+ [cytosol] + Myo-Inositol [cytosol]

15. 4-hydroxy-L-threonine transport
   4-Hydroxy-L-threonine [extracellular space] <-> 4-Hydroxy-L-threonine [periplasm]
   Genes: ETEC_0264 or ETEC_1451 or ETEC_2349

Subsystem: Transport